Relations of Homo sapiens MIR571 in Comparative Toxicogenomics Database, through Pathway Commons

MIR571 is affected by Lactic Acid [PMID 30851411]; Resveratrol [PMID 22016468]; Silver [PMID 24974767]; progesterone [PMID 22950660]; sodium arsenite [PMID 28972549].